MNXR157995: H4phosphoethanolaminyltransferase,endoplasmicreticulum

Reaction: Diacylglycerol(plasmodium,C16:0,C18:1) + Mannosyl,phosphoethanolaminyl,trimannosyl-glucosaminyl-acylphosphatidyl inositol(plasmodium,C18:0,C18:1,C16:0) = Tetramannosyl-glucosaminyl-acylphosphatidyl inositol(plasmodium,C18:0,C18:1,C16:0) + Phosphatidyl ethanolamine(plasmodium,C16:0,C18:1)
Not balanced or not checked.
Compounds:
- Diacylglycerol(plasmodium,C16:0,C18:1) (MNXM1092765; biggM:dag_pf_16_0_18_1)
- Mannosyl,phosphoethanolaminyl,trimannosyl-glucosaminyl-acylphosphatidyl inositol(plasmodium,C18:0,C18:1,C16:0) (MNXM1093354; biggM:mem3gacpail_pf_18_0_18_1_16_0)
- Tetramannosyl-glucosaminyl-acylphosphatidyl inositol(plasmodium,C18:0,C18:1,C16:0) (MNXM1093329; biggM:m4gacpail_pf_18_0_18_1_16_0)
- Phosphatidyl ethanolamine(plasmodium,C16:0,C18:1) (MNXM1093923; biggM:pe_pf_16_0_18_1)

The same reaction in each source database:
- BiGG H4ET4er_16_0_18_1 (H4phosphoethanolaminyltransferase,endoplasmicreticulum): Diacylglycerol(plasmodium,C16:0,C18:1) + Mannosyl,phosphoethanolaminyl,trimannosyl-glucosaminyl-acylphosphatidyl inositol(plasmodium,C18:0,C18:1,C16:0) = Phosphatidyl ethanolamine(plasmodium,C16:0,C18:1) + Tetramannosyl-glucosaminyl-acylphosphatidyl inositol(plasmodium,C18:0,C18:1,C16:0)
